Insulin
Mus musculus, Comparative Toxicogenomics Database, MeSH D007328

Effects on cell and tissue processes:
- [lanthanide nitrate affects the reaction [[1-Methyl-3-isobutylxanthine co-treated with Dexamethasone co-treated with Insulin] results in increased fat cell differentiation]] which results in increased cell population proliferation, in 3T3-L1 Cells (PMID 36065135)
- [1-Methyl-3-isobutylxanthine co-treated with Dexamethasone co-treated with Insulin] results in increased fat cell differentiation, in 3T3-L1 Cells (PMID 36065135)
- lanthanide nitrate affects the reaction [[1-Methyl-3-isobutylxanthine co-treated with Dexamethasone co-treated with Insulin] results in increased fat cell differentiation], in 3T3-L1 Cells (PMID 36065135)
- [lanthanide nitrate affects the reaction [[1-Methyl-3-isobutylxanthine co-treated with Dexamethasone co-treated with Insulin] results in increased fat cell differentiation]] which affects the expression of CDK2 protein, in 3T3-L1 Cells (PMID 36065135)
- [lanthanide nitrate affects the reaction [[1-Methyl-3-isobutylxanthine co-treated with Dexamethasone co-treated with Insulin] results in increased fat cell differentiation]] which affects the localization of CCND1 protein, in 3T3-L1 Cells (PMID 36065135)
- [lanthanide nitrate affects the reaction [[1-Methyl-3-isobutylxanthine co-treated with Dexamethasone co-treated with Insulin] results in increased fat cell differentiation]] which results in decreased G0 to G1 transition, in 3T3-L1 Cells (PMID 36065135)
- [lanthanide nitrate affects the reaction [[1-Methyl-3-isobutylxanthine co-treated with Dexamethasone co-treated with Insulin] results in increased fat cell differentiation]] which results in increased G2/M transition of mitotic cell cycle, in 3T3-L1 Cells (PMID 36065135)
- [lanthanide nitrate affects the reaction [[1-Methyl-3-isobutylxanthine co-treated with Dexamethasone co-treated with Insulin] results in increased fat cell differentiation]] which results in increased mitotic S phase, in 3T3-L1 Cells (PMID 36065135)
- [lanthanide nitrate affects the reaction [[1-Methyl-3-isobutylxanthine co-treated with Dexamethasone co-treated with Insulin] affects mitotic cell cycle process]] which results in decreased G0 to G1 transition, in 3T3-L1 Cells (PMID 36065135)
- [lanthanide nitrate affects the reaction [[1-Methyl-3-isobutylxanthine co-treated with Dexamethasone co-treated with Insulin] affects mitotic cell cycle process]] which results in increased G2/M transition of mitotic cell cycle, in 3T3-L1 Cells (PMID 36065135)
- Insulin inhibits the reaction [Alloxan affects glucose homeostasis], in Plasma (PMID 36309138)
- [Dietary Fats affects insulin metabolic process] which results in increased abundance of Insulin, in Plasma (PMID 36375515)
- Metformin inhibits the reaction [[Dietary Fats affects insulin metabolic process] which results in increased abundance of Insulin], in Plasma (PMID 36375515)
- Berberine inhibits the reaction [[1-Methyl-3-isobutylxanthine co-treated with Dexamethasone co-treated with Insulin] results in increased lipid import into cell], in Adipocytes, Cell Line (PMID 37511356)
- [1-Methyl-3-isobutylxanthine co-treated with Dexamethasone co-treated with Insulin] affects mitotic cell cycle process, in 3T3-L1 Cells (PMID 36065135)
- lanthanide nitrate affects the reaction [[1-Methyl-3-isobutylxanthine co-treated with Dexamethasone co-treated with Insulin] affects mitotic cell cycle process], in 3T3-L1 Cells (PMID 36065135)
- [lanthanide nitrate affects the reaction [[1-Methyl-3-isobutylxanthine co-treated with Dexamethasone co-treated with Insulin] affects mitotic cell cycle process]] which results in increased mitotic S phase, in 3T3-L1 Cells (PMID 36065135)
- Insulin inhibits the reaction [Alloxan results in increased negative regulation of catalase activity], in Liver (PMID 36309138)
- Insulin inhibits the reaction [Alloxan results in increased negative regulation of catalase activity], in Kidney (PMID 36309138)
- Insulin inhibits the reaction [Alloxan results in increased negative regulation of glutathione peroxidase activity], in Liver (PMID 36309138)
- Insulin inhibits the reaction [Alloxan results in increased negative regulation of glutathione peroxidase activity], in Kidney (PMID 36309138)
- Insulin inhibits the reaction [Alloxan results in increased negative regulation of superoxide dismutase activity], in Liver (PMID 36309138)
- Insulin inhibits the reaction [Alloxan results in increased negative regulation of superoxide dismutase activity], in Kidney (PMID 36309138)
- Acetylcysteine inhibits the reaction [[[bisphenol A co-treated with Dietary Fats co-treated with Cholesterol co-treated with Cholic Acid] affects positive regulation of insulin secretion] which results in increased abundance of Insulin], in Serum (PMID 35622622)
- [[bisphenol A co-treated with Dietary Fats co-treated with Cholesterol co-treated with Cholic Acid] affects positive regulation of insulin secretion] which results in increased abundance of Insulin, in Serum (PMID 35622622)
- Insulin inhibits the reaction [Alloxan results in increased positive regulation of response to oxidative stress], in Liver (PMID 36309138)
- Insulin inhibits the reaction [Alloxan results in increased positive regulation of response to oxidative stress], in Kidney (PMID 36309138)
